Reaction: CO (MNXM726637) [side 1] = CO (MNXM726637) [side 2]
Mass and charge balanced. Transport between compartments.

The same reaction in each source database:
- BiGG: Carbon monoxide [extracellular] = Carbon monoxide [cytosol]
- BiGG: Carbon monoxide [periplasm] = Carbon monoxide [extracellular]
- BiGG: Carbon monoxide [cytosol] = Carbon monoxide [chloroplast]
- BiGG: Carbon monoxide [cytosol] = Carbon monoxide [periplasm]
- BiGG: Carbon monoxide [model boundary] = Carbon monoxide [cytosol]
- BiGG: Carbon monoxide [model boundary] = Carbon monoxide [extracellular]
- MetaCyc: carbon monoxide [outside] <=> carbon monoxide [inside]
- VMH: carbon monoxide [cytosol] => carbon monoxide [extracellular]

Names: CO transporter via diffusion; Co transport via diffusion (extracellular to periplasm); CO transport via diffusion from the chloroplast to the cytosol; Co transport via diffusion (periplasm to cytosol); Modeling: demand reaction (co c); EX co LPAREN e RPAREN; diffusion of carbon monoxide

Source identifiers: BiGG COt, BiGG COt_1, BiGG COt_c, BiGG Cotpp, BiGG DM_co_c, BiGG EX_co_e, MetaCyc TRANS-RXN0-556, VMH COt
MetaNetX MNXR153251
